Target: SKA1
Organism: Homo sapiens
Identifier: Q96BD8
Protein name: SKA complex subunit 1

Regulation collected from pathway and interaction resources:
- AURKB (Aurora kinase B) activates SKA1 [SIGNOR; PMID 22371557]
- MYC (Myc proto-oncogene protein) activates SKA1 [SPIKE; PMID 17093053]
- E2F4 (Transcription factor E2F4) regulates transcription of SKA1 [ENCODE-proximal, HTRIdb, JASPAR, PAZAR, DoRothEA confidence C; PMID 17531812]
- hsa-miR-10a-5p targets the mRNA of SKA1 [miRTarBase; PMID 34002462]
- Binding partners, no direction known: BLOC1S6 [HINT, HPRD, HuRI, IntAct, SPIKE; PMID 33961781, 16189514, 25416956, 31515488, 32296183, 17145710]; CCDC197 [HPRD, SPIKE; PMID 16189514, 17145710]; FAM9C [HINT, HuRI, IntAct; PMID 33961781, 32296183]; PSMC5 [HINT, HuRI, IntAct; PMID 26496610, 33961781, 32296183]; SKA2 [HINT, HPRD, IntAct, Lit-BM-17, SPIKE; PMID 17093495, 19360002, 22483620, 26496610, 33961781, 22371557]; SKA3 [HINT, HuRI, IntAct; PMID 19360002, 22483620, 26496610, 33961781, 31515488, 32296183]

Intercellular roles and location: intracellular